MNXR186314: reaction in the MetaNetX namespace

Reaction: L-alanine + ATP + ACP = diphosphate + AMP
Not balanced or not checked.
Compounds:
- L-alanine (MNXM1105732; chebi:57972), C3H7NO2, charge 0, SMILES C[C@H]([NH3+])C(=O)[O-]
- ATP (MNXM3; chebi:30616), C10H12N5O13P3, charge -4, SMILES NC1=NC=NC2=C1N=CN2[C@@H]1O[C@H](COP(=O)([O-])OP(=O)([O-])OP(=O)([O-])[O-])[C@@H](O)[C@H]1O
- ACP (MNXM740696; seedM:cpd11493)
- diphosphate (MNXM11; chebi:33019), HO7P2, charge -3, SMILES [H]OP(=O)([O-])OP(=O)([O-])[O-]
- AMP (MNXM728294; chebi:456215), C10H12N5O7P, charge -2, SMILES NC1=NC=NC2=C1N=CN2[C@@H]1O[C@H](COP(=O)([O-])[O-])[C@@H](O)[C@H]1O

The same reaction in each source database:
- ModelSEED rxn45461: ATP + L-Alanine + ACP = PPi + AMP
